# vacuolar protein sorting-associated protein 11
KEGG ortholog K20179
Symbol: VPS11, PEP5

[Pathways]
Autophagy - yeast (map04138)
Autophagy - animal (map04140)
Lysosome (map04142)
Phagosome (map04145)
Efferocytosis (map04148)
Salmonella infection (map05132)

[Diseases]
Hypomyelinating leukodystrophy (H00679)
Primary dystonia (H00831)

[Functional classification]
KEGG Orthology (KO) > Brite Hierarchies > Protein families: genetic information processing > Membrane trafficking
Membrane trafficking > Endosome - Lysosome transport > Tethering complex > CORVET complex
Membrane trafficking > Endosome - Lysosome transport > Tethering complex > Hops complex

[Genes in model organisms]
Homo sapiens (human): VPS11
Mus musculus (house mouse): Vps11
Drosophila melanogaster (fruit fly): Vps11
Caenorhabditis elegans (nematode): vps-11
Saccharomyces cerevisiae (budding yeast): PEP5
Arabidopsis thaliana (thale cress): VPS11
Rattus norvegicus (rat): Vps11
Danio rerio (zebrafish): vps11
Schizosaccharomyces pombe (fission yeast): SPOM_SPAC16A10.03C, vps11
Oryza sativa japonica (Japanese rice): 4335642

[Cross-references]
GO: 0030897 0033263

[References]
Kim BY et al. Molecular characterization of mammalian homologues of class C Vps proteins that interact with syntaxin-7. J Biol Chem 276:29393-402 (2001) doi:10.1074/jbc.M101778200
Stroupe C et al. Purification of active HOPS complex reveals its affinities for phosphoinositides and the SNARE Vam7p. EMBO J 25:1579-89 (2006) doi:10.1038/sj.emboj.7601051
